Target: CCT6B
Organism: Homo sapiens
Identifier: Q92526
Protein name: Probable T-complex protein 1 subunit zeta-2

Regulation collected from pathway and interaction resources:
ESR1 (Estrogen receptor) induces transcription of CCT6B [DoRothEA-A, HTRI, HTRIdb, PAZAR, DoRothEA confidence A; PMID 20034404]

Intercellular roles and location: intracellular